Automatic matches of the figure's words to Homo sapiens gene names (unchecked): MTOR, ATF4, RPTOR

Caption: Bimodal regulation of Sestrin2A) Sestrin2 is a leucine sensor and inhibitor of mTORC1 signaling in response to stresses. Sestrin2, leucine, and GATOR2 exist in a equilibrium in the cell that dictates mTORC1 activity in response to both leucine levels and other stresses. Increasing leucine levels pushes the Sestrin2-leucine equilibrium forward such that more GATOR2 is free, leading to increased mTORC1 signaling. Increasing levels of Sestrin2, downstream of ATF4 in response to cellular stresses, pushes the Sestrin2-GATOR2 equilibrium forward, inhibiting mTORC1 signaling.B) Schematic depicting mTORC1 activity in response to increasing Sestrin2 levels, at constant levels of GATOR2 and leucine.C) Diagram showing how modulating leucine levels will impact mTORC1 activity at varying cellular levels of Sestrin2.
Paper: The dawn of the age of amino acid sensors for the mTORC1 pathway. Rachel L. Wolfson, et al. Cell Metab. ;26(2):301-309. PMC5560103, Figure 2
Pathway figure: Bimodal regulation of Sestrin2A) Sestrin2 is a leucine sensor and inhibitor of mTORC1 signaling in response to stresses
